# pleckstrin
KEGG ortholog K19993
Symbol: PLEK

Functional classification
  KEGG Orthology (KO) > Brite Hierarchies > Protein families: genetic information processing > Membrane trafficking
  Membrane trafficking > Exocytosis > Others > Others

Genes in model organisms
  Homo sapiens (human): PLEK2, PLEK
  Mus musculus (house mouse): Plek2, Plek
  Rattus norvegicus (rat): Plek2, Plek
  Danio rerio (zebrafish): plek, plek2

Cross-references
  GO: 0043325 0005080

References
  Miroshnychenko D et al. Novel role of pleckstrin homology domain of the Bcr-Abl protein: analysis of protein-protein and protein-lipid interactions. Exp Cell Res 316:530-42 (2010) PMID:19944685
